Cinchonidine (cpd08233) in ModelSEED biochemistry

formula C19H23N2O, charge 1, mass 295.0; SMILES C=C[C@H]1C[NH+]2CCC1C[C@H]2[C@H](O)c1ccnc2ccccc12; InChIKey KMPWYEUPVWOPIM-YNRGSOABSA-O

Synonyms: (8alpha,9R)-Cinchonan-9-ol

KEGG C11379; MetaCyc CPD-9835

Formed in:
- NADPH + 3 H+ + H2 + 2 Cinchoninone <=> NADP + Cinchonine + Cinchonidine (rxn12136)
- NADPH + 2 H+ + Cinchonidinone <=> NADP + Cinchonidine (rxn14016)
- NADPH + 2 H+ + Cinchoninone <=> NADP + Cinchonidine (rxn14398)
- NADPH + 5 H+ + 2 Cinchoninone <=> NADP + Cinchonine + Cinchonidine (rxn25454)
- NADPH + 3 H+ + H2 + 4 Cinchonidinone => NADP + Cinchonine + Cinchonidine (rxn28446)
Consumed in:
- 2 NADP + Cinchonine + Cinchonidine <=> 2 NADPH + 4 H+ + 2 Cinchoninone (rxn45504)